MNXR166714: reaction in the MetaNetX namespace

Reaction: 2 a 1,2-diacyl-sn-glycero-3-phospho-(1'-sn-glycerol) = a cardiolipin + glycerol
Mass and charge balanced.
Compounds:
- a 1,2-diacyl-sn-glycero-3-phospho-(1'-sn-glycerol) (MNXM1364377; chebi:64716), C8H12O10P*2, charge -1, SMILES [*]C(=O)OC[C@H](COP(=O)([O-])OC[C@@H](O)CO)OC([*])=O
- a cardiolipin (MNXM731149; chebi:62237), C13H16O17P2*4, charge -2, SMILES [*]C(=O)OC[C@H](COP(=O)([O-])OCC(O)COP(=O)([O-])OC[C@@H](COC([*])=O)OC([*])=O)OC([*])=O
- glycerol (MNXM89612; chebi:17754), C3H8O3, charge 0, SMILES OCC(O)CO

The same reaction in each source database:
- Rhea 31451: 2 a 1,2-diacyl-sn-glycero-3-phospho-(1'-sn-glycerol) = a cardiolipin + glycerol
